# Virion - Herpesvirus - Homo sapiens (human)
KEGG pathway hsa03266
Organism: Homo sapiens (human) (Eukaryotes > Animals > Mammals > Primates)
Class: Genetic Information Processing > Information processing in viruses

Genes
PILRB (29990): paired immunoglobin like type 2 receptor beta [K15411]
PILRA (29992): paired immunoglobin like type 2 receptor alpha [K15411]
IDE (3416): insulin degrading enzyme [K01408; EC 3.4.24.56]
IGF2R (3482): insulin like growth factor 2 receptor [K06564]
ITGA5 (3678): integrin subunit alpha 5 [K06484]
ITGB3 (3690): integrin subunit beta 3 [K06493]
NECTIN1 (5818): nectin cell adhesion molecule 1 [K06081]
NECTIN2 (5819): nectin cell adhesion molecule 2 [K06531]
TNFRSF14 (8764): TNF receptor superfamily member 14 [K05152]
